Organism: Saccharomyces cerevisiae S288C
EC: 2.6.1.85
Location: Cytoplasm
General function: Involved in biosynthetic process
Specific function: Catalyzes the biosynthesis of 4-amino-4-deoxychorismate (ADC) from chorismate and glutamine. Required for the synthesis of 4-aminobenzoate (PABA), an important component in tetrahydrofolate biosynthesis

Pathways
tetrahydrofolate biosynthesis (PW002417); Folate biosynthesis (ec00790)

Reactions
Chorismate + L-Glutamine => L-Glutamic acid + 4-amino-4-deoxychorismate
Chorismate + L-Glutamine => 4-amino-4-deoxychorismic acid + L-Glutamic acid

Metabolites
L-Glutamine; Chorismate; L-Glutamic acid; 4-amino-4-deoxychorismic acid; 4-amino-4-deoxychorismate

Gene Ontology
Function: lyase activity; carbon-carbon lyase activity; catalytic activity; oxo-acid-lyase activity; anthranilate synthase activity
Process: cellular metabolic process; cellular amino acid and derivative metabolic process; cellular amino acid metabolic process; glutamine family amino acid metabolic process; glutamine metabolic process; metabolic process; biosynthetic process

References
PMID 8346682, PMID 8725220, PMID 9169873, PMID 17322287, PMID 14562095, PMID 14562106

Protein: Aminodeoxychorismate synthase (ABZ1, YNR033W, UniProt P37254); also called ADC synthase, P-aminobenzoic acid synthase, PABA synthase, Para-aminobenzoate synthase